Reaction: UDP-galactose + 1-O-Benzyl-N-acetyl-beta-D-glucosamine <-> UDP + 1,3-beta-D-Galactosyl-1-O-benzyl-N-acetyl-beta-D-glucosamine (SABIO-RK)

Homo sapiens: glucosaminylgalactosylglucosylceramide beta-galactosyltransferase (EC 2.4.1.86), B3GALT2 (O43825). Source: A family of human beta3-galactosyltransferases. Characterization of four members of a UDP-galactose:beta-N-acetyl-glucosamine/beta-nacetyl-galactosamine beta-1,3-galactosyltransferase family (PMID 9582303).
  - UDP-galactose + 1-O-Benzyl-N-acetyl-beta-D-glucosamine => UDP + 1,3-beta-D-Galactosyl-1-O-benzyl-N-acetyl-beta-D-glucosamine; tissue MKN-45 cell; recombinant; 22 °C; Km(UDP-galactose) 3.7e-05 to 9e-06 M, concentration(1-O-Benzyl-N-acetyl-beta-D-glucosamine) 0.1 M, concentration(UDP-galactose) 0.0005 M
Homo sapiens: glucosaminylgalactosylglucosylceramide beta-galactosyltransferase (EC 2.4.1.86), B3GALT1 (Q9Y5Z6). Source: A family of human beta3-galactosyltransferases. Characterization of four members of a UDP-galactose:beta-N-acetyl-glucosamine/beta-nacetyl-galactosamine beta-1,3-galactosyltransferase family (PMID 9582303).
  - 1-O-Benzyl-N-acetyl-beta-D-glucosamine + UDP-galactose => UDP + 1,3-beta-D-Galactosyl-1-O-benzyl-N-acetyl-beta-D-glucosamine; tissue MKN-45 cell; recombinant; 22 °C; Km(UDP-galactose) 9e-05 to 5e-06 M, concentration(1-O-Benzyl-N-acetyl-beta-D-glucosamine) 0.1 M, concentration(UDP-galactose) 0.0005 M